Reaction: Hypotaurine + NADPH + H+ + Oxygen <=> Taurine + NADP+ + H2O
KEGG reaction R12959

[Equation]
Hypotaurine + NADPH + H+ + Oxygen <=> Taurine + NADP+ + H2O

[Compounds]
H2O (C00001, H2O)
NADPH (C00005, C21H30N7O17P3)
NADP+ (C00006, C21H29N7O17P3)
Oxygen (C00007, O2)
H+ (C00080, H)
Taurine (C00245, C2H7NO3S)
Hypotaurine (C00519, C2H7NO2S)

[Substrate-product pairs]
Taurine / Hypotaurine (RC00580)

[Pathways]
Taurine and hypotaurine metabolism (map00430)
Metabolic pathways (map01100)

[Enzymes]
(EC 1.8.1.-)

[Orthologs]
dimethylaniline monooxygenase (N-oxide forming) / hypotaurine monooxygenase (FMO, K00485): human 101060372, FMO1, FMO2, FMO3, FMO4, FMO5; Arabidopsis FMO1, AT5G45180

[Comment]
flavin-containing monooxygenase

[Cross-references]
RHEA: 69822
